Scn11a mouse PMID:19931571
GO-CAM causal activity model. Organism: Mus musculus.

Activities:
1. activity of Scn11a [mutant phenotype: PMID 19931571]
   part of: detection of temperature stimulus involved in sensory perception of pain [PMID 19931571]

2. activity of Scn10a [mutant phenotype: PMID 19931571]
   part of: detection of temperature stimulus involved in sensory perception of pain [PMID 19931571]

3. activity of Scn11a [mutant phenotype: PMID 19931571]
   part of: behavioral response to pain [PMID 19931571]

4. activity of Scn11a [mutant phenotype: PMID 19931571]
   part of: behavioral response to acetic acid induced pain [PMID 19931571]

5. activity of Scn11a [mutant phenotype: PMID 19931571]
   part of: behavioral response to formalin induced pain [PMID 19931571]

Gene products: Scn10a, Scn11a